Mrpl58 (MGI:MGI:1915822)
Organism: Mus musculus
Type: Gene Ontology causal activity model

Other statements:
- Mrpl58 (located in mitochondrion) [high throughput direct assay: PMID 18614015]